fadH
Escherichia coli K-12 MG1655, RegulonDB 14.5

Location: 3231665-3233683, forward strand
Promoter sequences: the transcription start is the capital letter

Genes in order:
1. fadH (b3081): 2,4-dienoyl-CoA reductase

Transcription units:
- fadH, from promoter fadHp, start -41 from fadH, sequence ccatcacaaaccccgcactccccttttcccttttctccggcgacggctaaattagaactcAtccgaccacataacaattat; activated by CRP-cyclic-AMP; repressed by FadR, ArcA-phosphorylated, HipB. Weak evidence, PMID 20622065.
